Left side:
- 3',3'-c-di-AMP [cyclic di-AMP(2−)]: CHEBI:71500; formula C20H22N10O12P2, charge -2; SMILES Nc1ncnc2c1ncn2[C@@H]1O[C@@H]2COP(=O)([O-])O[C@H]3[C@@H](O)[C@H](n4cnc5c(N)ncnc54)O[C@@H]3COP(=O)([O-])O[C@H]2[C@H]1O
- 2 x H2O [water]: CHEBI:15377; formula H2O, charge 0; SMILES O
Right side:
- 2 x AMP [adenosine 5'-monophosphate(2−)]: CHEBI:456215; formula C10H12N5O7P, charge -2; SMILES Nc1ncnc2c1ncn2[C@@H]1O[C@H](COP(=O)([O-])[O-])[C@@H](O)[C@H]1O
- 2 x H(+) [hydron]: CHEBI:15378; formula H, charge 1; SMILES [H+]
Reaction SMILES (left to right): NC1=NC=NC2=C1/N=C\N2[C@@H]1O[C@@H]2COP(=O)([O-])O[C@H]3[C@@H](O)[C@H](N4/C=N\C5=C4N=CN=C5N)O[C@@H]3COP(=O)([O-])O[C@H]2[C@H]1O.[H]O[H].[H]O[H]>>NC1=NC=NC2=C1N=CN2[C@@H]1O[C@H](COP(=O)([O-])[O-])[C@@H](O)[C@H]1O.NC1=NC=NC2=C1N=CN2[C@@H]1O[C@H](COP(=O)([O-])[O-])[C@@H](O)[C@H]1O.[H+].[H+]
Status: approved, chemically balanced.

Literature: PMID:28106876, PMID:24013631

These participants make up RHEA:83427: 3',3'-c-di-AMP + 2 H2O = 2 AMP + 2 H(+)
